EC 3.4.21.37: leukocyte elastase (BRENDA) (part 10 of 12)
Reaction: Hydrolysis of proteins, including elastin. Preferential cleavage Val-/- > Ala-/-
Storage in Homo sapiens: -20°C, 0.5 M pyridine acetate buffer, pH 5.3, stable for years [Barrett 1981]
Organic solvents in Homo sapiens: DMSO (1% (v/v) DMSO has no effect on enzyme activity) [Crocetti 2011]
Crystal structure in Homo sapiens: hanging drop vapour diffusion method [Macdonald 2002]; ammonium sulfate precipitation, 2.3 A crystal structure of leukocyte elastase in a complex with methoxysuccinyl-Ala-Ala-Pro-Val-chloromethyl ketone [Wei 1988]; complex of the enzyme with methoxysuccinyl-Ala-Ala-Pro-Ala chloromethyl ketone. The asymmetric distribution of positively charged residues on the surface of the enzyme suggests a mechanism for the specific incorporation of the enzyme into primary granules in the neutrophil [Navia 1989]; X-ray crystal structure of the complex of human leukocyte elastase and the third domain of the turkey ovomucoid inhibitor [Bode 1986]; crystallized in complex with Pro44-eglin c, hanging drop vapour diffusion method using polyethylene glycol 4000 as the precipitating agent [Heinz 1989]; hanging drop vapour diffusion method, using 0.1 M HEPES (pH 7.5) and 20% PEG8000 or in 0.1 M HEPES (pH 7.5) and 35% PEG8000 containing 10 mM N-methoxysuccinyl-Ala-Ala-Pro-Val chloromethyl ketone inhibitor [Huang 2008]; in complex with the recombinant C-terminal domain of secretory leukocyte protease inhibitor (Arg58Ala107), sitting drop vapour diffusion method, using 2.0 M Na-formate at pH 4.5 [Koizumi 2008]; in complex with dihydropyrimidone inhibitor, sitting drop vapor diffusion method, using 20% (w/v) PEG 3350 and 0.2 M ammonium citrate (pH 5.0) or uncomplexed enzyme, sitting drop vapor diffusion method, using 1.9 M ammonium sulfate, 5% (w/v) PEG 400, 0.1 M 4-morpholine ethanesulfonic acid/NaOH (pH 6.5), and 20% (v/v) glycerol [Hansen 2011]; in complex with 1a, sitting drop vapor diffusion method, using 20% (w/v) PEG MME 5000, 0.2 M sodium sulfate [Hochscherf 2018]
Cloning in Homo sapiens: gene ela2 [Thusberg 2006]; coexpressed with CD63 on COS cells [Kaellquist 2008]; expressed in RBL-1 cells [Averhoff 2008]; expression of neutrophil elastase and phosphonoformate immunoassociated protein in the yeast two hybrid system, overall protein interaction analysis, overview. PFAAP5 coimmunoprecipitates with neutrophil elastase and Gfi1 in transfected NIH 3T3 cells expressing the Myc-tagged proteins [Salipante 2009]; expressed in NB-4 cells and U-937 cells [Yang 2016]; expressed in HEK-293FT cells [Wiesmeier 2016]
Purification in Homo sapiens: further purification of a commercial preparation by affinity chromatography [Sissi 2006]; from pooled sputum [Doring 1986]; native enzyme from purulent sputum [Campbell 2007]; chromatography [Averhoff 2008]
Application in Homo sapiens: medicine (the synthetic inhibitor 2,3-dihydro-6-[3-(2-hydroxymethyl)-phenyl-2-propenyl]5-benzofuranol may provide a new and useful therapeutic for the treatment of diseases characterized by polymorphonuclear elastase involvement) [Pacholok 1995]; medicine (imbalance between elastase and its endogenous inhibitors may result in several pathophysiological states such as chronic obstructive pulmonary disease, asthma, emphysema, cystic fibrosis and chronic inflammatory diseases. An orally active leukocyte elastase can be useful for the treatment of these diseases. SSR69071 is a selective, orally active, and potent inhibitor of leukocyte elastase with good penetration in respiratory tissues) [Kapui 2003]; medicine (the enzyme has been implicated in the promotion or exacerbation of a number of diseases including pancreatitis acute respiratory distress syndrome, rheumatoid arthritis, atherosclerosis, pulmonary emphysema and cystic fibrosis. During the last decade, an intense effort has been directed towards the development of inhibitors to supplement the body elastase inhibitory capacity and thereby shift the proteinase/antiproteinase imbalance in pathogenic conditions. Several of these inhibitors have been produced by recombinant technology and formulations have been developed for aerosol and/or intravenous administration. The review focuses on low molecular-weight, synthetic inhibitors. A very small percentage of compounds possess all the necessary properties, including lack of toxicity, for progression into the clinic. ICI 200,880 has many of the desired characteristics of a drug to treat the diseases associated with human neutrophil elastase: chemical stability, in vitro and in vivo activity, a long duration of action and adequate metabolic stability. Currently ICI 200,880 is the only low molecular-weight inhibitor for neutrophil elastase known to be undergoing clinical trials, and may be the compound which finally demonstrates, the clinical utility of a synthetic neutrophil elastase inhibitor) [Edwards 1994]; medicine (peptidyl trifluoromethyl ketone inhibitors can achieve high levels of oral activity and bioavailibility, and therefore they may prove useful as therapeutic agents in the treatment of diseases in which elastase is implicated) [Veale 1997]; medicine (the tosylalanine ester of 3-hydroxy-5-phenylpyrrole is localized on reagent strips and used diagnostically to test urine for the presence of human leukocyte elastase as an indication of urinary tract infection) [Jackson 1995]
Application in Homo sapiens: diagnostics (the enzyme might be a useful indicator of the degree of surgical trauma in surgical procedures, in which occurs a massive release of PMN-elastase) [Schietroma 2007]; medicine (neutrophil elastase is a target fot therapies in the treatment of cystic fibrosis) [Kelly 2008]; medicine (neutrophil elastase is a mediator of atherosclerotic plaque development and a therapeutic target in atherosclerosis) [Henriksen 2008]; diagnostics (measurement of neutrophile elastase in the crevicular fluid can help to distinguish healthy from inflamed periimplant and periodontal tissue) [Gruber 2010]; medicine (the enzyme inhibitor sivelestat sodium hydrate may attenuate neutrophil elastase or proinflammatory cytokines, and improve pulmonary dysfunction in patients undergoing a cardiopulmonary bypass and aortic valve replacement) [Fujii 2010]; medicine (It is feasible to administer neutrophil elastase inhibitor Sivelestat as a preventive measure against lung dysfunction after cardiopulmonary bypass) [Abe 2009]; drug development (suppression of the enzyme reduces the risk of preterm delivery and improved neonatal outcomes and is therefore a target for inhibitor development) [Hayashi 2010]; diagnostics (Plasma and urine leukocyte elastase-alpha1 protease inhibitor complex as a marker of of neutrophil degranulation and of early and long-term kidney graft function, evaluation, overview) [Zynek-Litwin 2010]; medicine (neutrophil elastase is a major target for the development of compounds that inhibit the progression of long-term lung function decline in chronic obstructive pulmonary disease patients) [Hansen 2011]; medicine (enzyme activity is associated with predicted severity of acute pancreatitis and acute pancreatitis-associated respiratory failure) [Novovic 2013]
Names used in Homo sapiens: leukocyte elastase [Sissi 2006, Rescher 2006, Lombard 2006, Thusberg 2006, Campbell 2007, Dell'Aica 2006, Santagati 2007, Suzuki 2009, Lepretre 2009b, Madoiwa 2011]; neutrophil elastase [Maffia 2007, Roghanian 2006, Thusberg 2006, Sonawane 2006, Woods 2005, Chan 2009, Kaellquist 2008, de Lange 2009, Kelly 2008, Henriksen 2008, Lepretre 2009a, Roghanian 2008, Toyama 2008, Guyot 2008, Huang 2008, Averhoff 2008, Ujiie 2008, Koizumi 2008, Goulet 2008, Matsuoka 2008, Ekenaes 2008, Wang 2009, Sullivan 2008, Hashimoto 2008, Arakawa 2008]; neutrophil elastase [Aimetti 2009, Shreder 2009, Xu 2010, Inoue 2009, Skokowa 2009, Gruber 2010, Ewen 2010, Fischer 2009, Kawahara 2010, Kobayashi 2010, Hsieh 2010, Hajjar 2010, Ikegame 2010, Duvoix 2010, Fujii 2010, Abe 2009, Ho 2009, Weldon 2009, Piper 2010, Kim 2009, Braun 2010, Salipante 2009, Jackson 2010, Topic 2011, Sienczyk 2011]; neutrophil elastase [Dou 2010, Crocetti 2011, Ramachandran 2011, Papayannopoulos 2010, Hansen 2011, Nogami 2011, Dokai 2011, Popow-Stellmaszyk 2013, Lee 2013, Lee 2012, Gregory 2015, Pivetta 2014, Huang 2015, Avlonitis 2013, Feng 2013, Novovic 2013, Hochscherf 2018, Liu 2019, Fu 2018, Tan 2016, Yang 2016, Wiesmeier 2016, Macleod 2016]; HLE [Rescher 2006, Campbell 2007, Santagati 2007, Alla 2008, Mehner 2008, Estacio 2011, Schmelzer 2012, Hochscherf 2018]; PMN-elastase [Schietroma 2007]; ELA2 [Thusberg 2006, Lee 2013]; HNE [Thusberg 2006, Hajjar 2010, Sienczyk 2011, Dou 2010, Crocetti 2011, Hansen 2011, Nogami 2011, Popow-Stellmaszyk 2013, Lee 2013, Lee 2012, Huang 2015, Avlonitis 2013, Feng 2013, Hochscherf 2018, Fu 2018, Tan 2016, Jakimiuk 2021]; PMNE [Nishiyama 2008]; polymorphonuclear leukocyte elastase [Nishiyama 2008]; PMN elastase [Fujii 2010]; polymorphonuclear neutrophil elastase [Fujii 2010]; granulocyte elastase [Hayashi 2010]; neutrophil-released elastase [Hansen 2011]; Elane [Dokai 2011, Wiesmeier 2016]; neutrophil-elastase [Ungurs 2014]; N-elastase [Fu 2018]; human neutrophil elastase [Jakimiuk 2021]

References:
[Pacholok 1995] Pacholok, S.G.; Davies, P.; Dorn, C.; Finke, P.; Hanlon, W.A.; Mumford, R.A.; Humes, J.L. Formation of polymorphonuclear leukocyte elastase:alpha1 proteinase inhibitor complex and Aalpha(1-21) fibrinopeptide in human blood stimulated with the calcium ionophore A23187. A model to characterize inhibitors of polymorphonuclear leukocyte elastase (1995), Biochem. Pharmacol., 49, 1513-1520.
[Barrett 1981] Barrett, A.J. Leukocyte elastase (1981), Methods Enzymol., 80, 581-588.
[Macdonald 2002] Macdonald, S.J.; Dowle, M.D.; Harrison, L.A.; Clarke, G.D.; Inglis, G.G.; Johnson, M.R.; Shah, P.; Smith, R.A.; Amour, A.; Fleetwood, G.; Humphreys, D.C.; Molloy, C.R.; Dixon, M.; Godward, R.E.; Wonacott, A.J.; Singh, O.M.; Hodgson, S.T.; Hardy, G.W. Discovery of further pyrrolidine trans-lactams as inhibitors of human neutrophil elastase (HNE) with potential as development candidates and the crystal structure of HNE complexed with an inhibitor (GW475151) (2002), J. Med. Chem., 45, 3878-3890.
[Kapui 2003] Kapui, Z.; Varga, M.; Urban-Szabo, K.; Mikus, E.; Szabo, T.; Szeredi, J.; Batori, S.; Finance, O.; Aranyi, P. Biochemical and pharmacological characterization of 2-(9-(2-piperidinoethoxy)-4-oxo-4H-pyrido[1,2-a]pyrimidin-2-yloxymethyl)-4 -(1-methylethyl)-6-methoxy-1,2-benzisothiazol-3(2H)-one-1,1-dioxide (SSR69071), a novel, orally active elastase inhibitor (2003), J. Pharmacol. Exp. Ther., 305, 451-459.
[Edwards 1994] Edwards, P.D.; Bernstein, P.R. Synthetic inhibitors of elastase (1994), Med. Res. Rev., 14, 127-194.
[Veale 1997] Veale, C.A.; Bernstein, P.R.; Bohnert, C.M.; Brown, F.J.; Bryant, C.; Damewood, J.R., Jr.; Earley, R.; Feeney, S.W.; Edwards, P.D.; Gomes, B.; Hulsizer, J.M.; Kosmider, B.J.; Krell, R.D.; Moore, G.; Salcedo, T.W.; Shaw, A.; Silberstein, D.S.; Steelman, G.B.; Stein, M.; Strimpler, A.; Thomas, R.M.; Vacek, E.P.; Williams, J.C.; Wolanin, D.J.; Woolson, S. Orally active trifluoromethyl ketone inhibitors of human leukocyte elastase (1997), J. Med. Chem., 40, 3173-3181.
[Wei 1988] Wei, A.Z.; Mayr, I.; Bode, W. The refined 2.3 A crystal structure of human leukocyte elastase in a complex with a valine chloromethyl ketone inhibitor (1988), FEBS Lett., 234, 367-373.
[Jackson 1995] Jackson, D.S.; Brown, A.D.; Schaeper, R.J.; Powers, J.C. A kinetic study of the hydrolysis of the N-tosylalanine ester of 3-hydroxy-5-phenylpyrrole and related compounds by human leukocyte elastase (1995), Arch. Biochem. Biophys., 323, 108-114.
[Navia 1989] Navia, M.A.; McKeever, B.M.; Springer, J.P.; Lin, T.Y.; Williams, H.R.; Fluder, E.M.; Dorn, C.P.; Hoogsteen, K. Structure of human neutrophil elastase in complex with a peptide chloromethyl ketone inhibitor at 1.84-A resolution (1989), Proc. Natl. Acad. Sci. USA, 86, 7-11.
[Bode 1986] Bode, W.; Wei, A.Z.; Huber, R.; Meyer, E.; Travis, J.; Neumann, S. X-ray crystal structure of the complex of human leukocyte elastase (PMN elastase) and the third domain of the turkey ovomucoid inhibitor (1986), EMBO J., 5, 2453-2458.
[Heinz 1989] Heinz, D.W.; Liersch, M.; Grutter, M.G. Crystallization of human leukocyte elastase with its inhibitor Pro44-eglin c (1989), J. Mol. Biol., 207, 641-642.
[Sissi 2006] Sissi, C.; Lucatello, L.; Naggi, A.; Torri, G.; Palumbo, M. Interactions of low-molecular-weight semi-synthetic sulfated heparins with human leukocyte elastase and human Cathepsin G (2006), Biochem. Pharmacol., 71, 287-293.
[Doring 1986] Doring, G.; Goldstein, W.; Botzenhart, K.; Kharazmi, A.; Schiotz, P.O.; Hoiby, N.; Dasgupta, M. Elastase from polymorphonuclear leucocytes: a regulatory enzyme in immune complex disease (1986), Clin. Exp. Immunol., 64, 597-605.
[Maffia 2007] Maffia, P.C.; Zittermann, S.E.; Scimone, M.L.; Tateosian, N.; Amiano, N.; Guerrieri, D.; Lutzky, V.; Rosso, D.; Romeo, H.E.; Garcia, V.E.; Issekutz, A.C.; Chuluyan, H.E. Neutrophil elastase converts human immature dendritic cells into transforming growth factor-beta1-secreting cells and reduces allostimulatory ability (2007), Am. J. Pathol., 171, 928-937.
[Roghanian 2006] Roghanian, A.; Drost, E.M.; MacNee, W.; Howie, S.E.; Sallenave, J.M. Inflammatory lung secretions inhibit dendritic cell maturation and function via neutrophil elastase (2006), Am. J. Respir. Crit. Care Med., 174, 1189-1198.
[Rescher 2006] Rescher, U.; Goebeler, V.; Wilbers, A.; Gerke, V. Proteolytic cleavage of annexin 1 by human leukocyte elastase (2006), Biochim. Biophys. Acta, 1763, 1320-1324.
[Lombard 2006] Lombard, C.; Arzel, L.; Bouchu, D.; Wallach, J.; Saulnier, J. Human leukocyte elastase hydrolysis of peptides derived from human elastin exon 24 (2006), Biochimie, 88, 1915-1921.
[Schietroma 2007] Schietroma, M.; Carlei, F.; Cappelli, S.; Pescosolido, A.; Lygidakis, N.J.; Amicucci, G. Effects of cholecystectomy (laparoscopic versus open) on PMN-elastase (2007), Hepatogastroenterology, 54, 342-345.
[Thusberg 2006] Thusberg, J.; Vihinen, M. Bioinformatic analysis of protein structure-function relationships: case study of leukocyte elastase (ELA2) missense mutations (2006), Hum. Mutat., 27, 1230-1243.
[Sonawane 2006] Sonawane, A.; Jyot, J.; During, R.; Ramphal, R. Neutrophil elastase an innate immunity effector molecule represses flagellin transcription in Pseudomonas aeruginosa (2006), Infect. Immun., 74, 6682 - 6689.
[Campbell 2007] Campbell, E.J.; Owen, C.A. The sulfate groups of chondroitin sulfate- and heparan sulfate-containing proteoglycans in neutrophil plasma membranes are novel binding sites for human leukocyte elastase and cathepsin G (2007), J. Biol. Chem., 282, 14645-14654.
[Dell'Aica 2006] Dell'Aica, I.; Sartor, L.; Galletti, P.; Giacomini, D.; Quintavalla, A.; Calabrese, F.; Giacometti, C.; Brunetta, E.; Piazza, F.; Agostini, C.; Garbisa, S. Inhibition of leukocyte elastase, polymorphonuclear chemoinvasion, and inflammation-triggered pulmonary fibrosis by a 4-alkyliden-beta-lactam with a galloyl moiety (2006), J. Pharmacol. Exp. Ther., 316, 539-546.
[Santagati 2007] Santagati, N.A.; Salerno, L.; Di Giacomo, C.; Vanella, L.; Ronsisvalle, S. Inhibition of human leukocyte elastase by novel thieno-1,3-oxazin-4-ones and thieno-1,3-thioxazin-4-ones (2007), Lett. Drug Des. Discov., 4, 386-393.
[Woods 2005] Woods, D.E.; Cantin, A.; Cooley, J.; Kenney, D.M.; Remold-O'Donnell, E. Aerosol treatment with MNEI suppresses bacterial proliferation in a model of chronic Pseudomonas aeruginosa lung infection (2005), Pediatr. Pulmonol., 39, 141-149.
[Chan 2009] Chan, S.C.; Leung, V.O.; Ip, M.S.; Shum, D.K. Shed syndecan-1 restricts neutrophil elastase from alpha1-antitrypsin in neutrophilic airway inflammation (2009), Am. J. Respir. Cell Mol. Biol., 41, 620-628.
[Kaellquist 2008] Kaellquist, L.; Hansson, M.; Persson, A.M.; Janssen, H.; Calafat, J.; Tapper, H.; Olsson, I. The tetraspanin CD63 is involved in granule targeting of neutrophil elastase (2008), Blood, 112, 3444-3454.
[Alla 2008] Alla, V.; Kashyap, A.; Gregor, S.; Theobald, M.; Heid, H.; Galle, P.R.; Strand, D.; Strand, S. Human leukocyte elastase counteracts matrix metalloproteinase-7 induced apoptosis resistance of tumor cells (2008), Cancer Lett., 268, 331-339.
[Mehner 2008] Mehner, C.; Mueller, D.; Kehraus, S.; Hautmann, S.; Guetschow, M.; Koenig, G.M. New peptolides from the cyanobacterium Nostoc insulare as selective and potent inhibitors of human leukocyte elastase (2008), ChemBioChem, 9, 2692-2703.
[de Lange 2009] de Lange, T.E.; Simsek, S.; Kramer, M.H.; Nanayakkara, P.W. A case of cocaine-induced panhypopituitarism with human neutrophil elastase-specific anti-neutrophil cytoplasmic antibodies (2009), Eur. J. Endocrinol., 160, 499-502.
[Kelly 2008] Kelly, E.; Greene, C.M.; McElvaney, N.G. Targeting neutrophil elastase in cystic fibrosis (2008), Expert Opin. Ther. Targets, 12, 145-157.
[Henriksen 2008] Henriksen, P.A.; Sallenave, J.M. Human neutrophil elastase: mediator and therapeutic target in atherosclerosis (2008), Int. J. Biochem. Cell Biol., 40, 1095-1100.
[Lepretre 2009a] Lepretre, C.; Scovassi, A.I.; Shah, G.M.; Torriglia, A. Regulation of poly(ADP-ribose) polymerase-1 functions by leukocyte elastase inhibitor/LEI-derived DNase II during caspase-independent apoptosis (2009), Int. J. Biochem. Cell Biol., 41, 1046-1054.
[Roghanian 2008] Roghanian, A.; Sallenave, J.M. Neutrophil elastase (NE) and NE inhibitors: canonical and noncanonical functions in lung chronic inflammatory diseases (cystic fibrosis and chronic obstructive pulmonary disease) (2008), J. Aerosol Med. Pulm. Drug Deliv., 21, 125-144.
[Nishiyama 2008] Nishiyama, T. Changes in polymorphonuclear leukocyte elastase concentrations and hemolysis parameters in patients transfused with different blood preparations, and in the blood preparations themselves (2008), J. Anesth., 22, 117-124.
[Toyama 2008] Toyama, S.; Hatori, F.; Shimizu, A.; Takagi, T. A neutrophil elastase inhibitor, sivelestat, improved respiratory and cardiac function in pediatric cardiovascular surgery with cardiopulmonary bypass (2008), J. Anesth., 22, 341-346.
[Guyot 2008] Guyot, N.; Butler, M.W.; McNally, P.; Weldon, S.; Greene, C.M.; Levine, R.L.; ONeill, S.J.; Taggart, C.C.; McElvaney, N.G. Elafin, an elastase-specific inhibitor, is cleaved by its cognate enzyme neutrophil elastase in sputum from individuals with cystic fibrosis (2008), J. Biol. Chem., 283, 32377-32385.
[Huang 2008] Huang, W.; Yamamoto, Y.; Li, Y.; Dou, D.; Alliston, K.R.; Hanzlik, R.P.; Williams, T.D.; Groutas, W.C. X-ray snapshot of the mechanism of inactivation of human neutrophil elastase by 1,2,5-thiadiazolidin-3-one 1,1-dioxide derivatives (2008), J. Med. Chem., 51, 2003-2008.
[Averhoff 2008] Averhoff, P.; Kolbe, M.; Zychlinsky, A.; Weinrauch, Y. Single residue determines the specificity of neutrophil elastase for Shigella virulence factors (2008), J. Mol. Biol., 377, 1053-1066.
[Ujiie 2008] Ujiie, Y.; Shimada, A.; Komatsu, K.; Gomi, K.; Oida, S.; Arai, T.; Fukae, M. Degradation of noncollagenous components by neutrophil elastase reduces the mechanical strength of rat periodontal ligament (2008), J. Periodont. Res., 43, 22-31.
[Koizumi 2008] Koizumi, M.; Fujino, A.; Fukushima, K.; Kamimura, T.; Takimoto-Kamimura, M. Complex of human neutrophil elastase with 1/2SLPI (2008), J. Synchrotron Radiat., 15, 308-311.
[Goulet 2008] Goulet, B.; Markovic, Y.; Leduy, L.; Nepveu, A. Proteolytic processing of cut homeobox 1 by neutrophil elastase in the MV4;11 myeloid leukemia cell line (2008), Mol. Cancer Res., 6, 644-653.
[Matsuoka 2008] Matsuoka, T.; Jin, E.; Tachihara, A.; Ghazizadeh, M.; Nakajima, A.; Yoshino, S.; Katayama, Y.; Kawanami, O. Induction of pulmonary thromboembolism by neutrophil elastase in collagen-induced arthritis mice and effect of recombinant human soluble thrombomodulin (2008), Pathobiology, 75, 295-305.
[Ekenaes 2008] Ekenaes, C.; Zebrowska, A.; Schuler, B.; Vrede, T.; Andreasen, K.; Backlund, A.; Merfort, I.; Bohlin, L. Screening for anti-inflammatory activity of 12 Arnica (Asteraceae) species assessed by inhibition of NF-kappaB and release of human neutrophil elastase (2008), Planta Med., 74, 1789-1794.
[Wang 2009] Wang, Z.; Chen, F.; Zhai, R.; Zhang, L.; Su, L.; Lin, X.; Thompson, T.; Christiani, D.C. Plasma neutrophil elastase and elafin imbalance is associated with acute respiratory distress syndrome (ARDS) development (2009), PLoS ONE, 4, e4380.
[Sullivan 2008] Sullivan, A.L.; Dafforn, T.; Hiemstra, P.S.; Stockley, R.A. Neutrophil elastase reduces secretion of secretory leukoproteinase inhibitor (SLPI) by lung epithelial cells: role of charge of the proteinase-inhibitor complex (2008), Respir. Res., 9, 60.
[Hashimoto 2008] Hashimoto, S.; Okayama, Y.; Shime, N.; Kimura, A.; Funakoshi, Y.; Kawabata, K.; Ishizaka, A.; Amaya, F. Neutrophil elastase activity in acute lung injury and respiratory distress syndrome (2008), Respirology, 13, 581-584.
[Arakawa 2008] Arakawa, N.S.; Schorr, K.; Ambrosio, S.R.; Merfort, I.; Da Costa, F.B. Further sesquiterpene lactones from Viguiera robusta and the potential anti-inflammatory activity of a heliangolide: inhibition of human neutrophil elastase release (2008), Z. Naturforsch. C, 63, 533-538.
[Suzuki 2009] Suzuki, T.; Yamashita, C.; Zemans, R.L.; Briones, N.; Van Linden, A.; Downey, G.P. Leukocyte elastase induces lung epithelial apoptosis via a PAR-1-, NF-kappaB-, and p53-dependent pathway (2009), Am. J. Respir. Cell Mol. Biol., 41, 742-755.
[Lepretre 2009b] Lepretre, C.; Sidoli, G.; Scovassi, A.I.; Torriglia, A. Leukocyte elastase inhibitor: a new regulator of PARP-1 (2009), Ann. N. Y. Acad. Sci., 1171, 25-31.
[Aimetti 2009] Aimetti, A.A.; Tibbitt, M.W.; Anseth, K.S. Human neutrophil elastase responsive delivery from poly(ethylene glycol) hydrogels (2009), Biomacromolecules, 10, 1484-1489.
[Shreder 2009] Shreder, K.R.; Cajica, J.; Du, L.; Fraser, A.; Hu, Y.; Kohno, Y.; Lin, E.C.; Liu, S.J.; Okerberg, E.; Pham, L.; Wu, J.; Kozarich, J.W. Synthesis and optimization of 2-pyridin-3-yl-benzo[d][1,3]oxazin-4-one based inhibitors of human neutrophil elastase (2009), Bioorg. Med. Chem. Lett., 19, 4743-4746.
[Xu 2010] Xu, G.H.; Kim, Y.H.; Chi, S.W.; Choo, S.J.; Ryoo, I.J.; Ahn, J.S.; Yoo, I.D. Evaluation of human neutrophil elastase inhibitory effect of iridoid glycosides from Hedyotis diffusa (2010), Bioorg. Med. Chem. Lett., 20, 513-515.
[Inoue 2009] Inoue, Y.; Omodani, T.; Shiratake, R.; Okazaki, H.; Kuromiya, A.; Kubo, T.; Sato, F. Development of a highly water-soluble peptide-based human neutrophil elastase inhibitor; AE-3763 for treatment of acute organ injury (2009), Bioorg. Med. Chem., 17, 7477-7486.
[Skokowa 2009] Skokowa, J.; Fobiwe, J.P.; Dan, L.; Thakur, B.K.; Welte, K. Neutrophil elastase is severely down-regulated in severe congenital neutropenia independent of ELA2 or HAX1 mutations but dependent on LEF-1 (2009), Blood, 114, 3044-3051.
[Gruber 2010] Gruber, R.; Nadir, J.; Haas, R. Neutrophil elastase activity and concentrations of interleukin1-beta in crevicular fluid after immediate replacement and immediate loading of implants (2010), Br. J. Oral Maxillofac. Surg., 48, 228-231.
[Ewen 2010] Ewen, D.; Clarke, S.L.; Smith, J.R.; Berger, C.; Salmon, G.; Trevethick, M.; Shute, J.K. The role of protease-activated receptors PAR-1 and PAR-2 in the repair of 16HBE 14o(-) epithelial cell monolayers in vitro (2010), Clin. Exp. Allergy, 40, 435-449.
[Fischer 2009] Fischer, B.M.; Domowicz, D.A.; Zheng, S.; Carter, J.L.; McElvaney, N.G.; Taggart, C.; Lehmann, J.R.; Voynow, J.A.; Ghio, A.J. Neutrophil elastase increases airway epithelial nonheme iron levels (2009), Clin. Transl. Sci., 2, 333-339.
[Kawahara 2010] Kawahara, Y.; Ninomiya, I.; Fujimura, T.; Funaki, H.; Nakagawara, H.; Takamura, H.; Oyama, K.; Tajima, H.; Fushida, S.; Inaba, H.; Kayahara, M. Prospective randomized controlled study on the effects of perioperative administration of a neutrophil elastase inhibitor to patients undergoing video-assisted thoracoscopic surgery for thoracic esophageal cancer (2010), Dis. Esophagus, 23, 329-339.
[Kobayashi 2010] Kobayashi, M.; Irinoda, T.; Akiyama, Y.; Meguro, E.; Hayakawa, Y.; Funato, O.; Takagane, A. Effect of a selective neutrophil elastase inhibitor on early recovery from body water imbalance after transthoracic esophagectomy (2010), Dis. Esophagus, 23, 565-571.
[Hsieh 2010] Hsieh, P.W.; Yu, H.P.; Chang, Y.J.; Hwang, T.L. Synthesis and evaluation of benzoxazinone derivatives on activity of human neutrophil elastase and on hemorrhagic shock-induced lung injury in rats (2010), Eur. J. Med. Chem., 45, 3111-3115.
[Hajjar 2010] Hajjar, E.; Broemstrup, T.; Kantari, C.; Witko-Sarsat, V.; Reuter, N. Structures of human proteinase 3 and neutrophil elastase - so similar yet so different (2010), FEBS J., 277, 2238-2254.
[Ikegame 2010] Ikegame, Y.; Yamashita, K.; Hayashi, S.I.; Yoshimura, S.I.; Nakashima, S.; Iwama, T. Neutrophil elastase inhibitor prevents ischemic brain damage via reduction of vasogenic edema (2010), Hypertens. Res., 33, 703-707.
[Duvoix 2010] Duvoix, A.; Mackay, R.M.; Henderson, N.; McGreal, E.; Postle, A.; Reid, K.; Clark, H. Physiological concentration of calcium inhibits elastase-induced cleavage of a functional recombinant fragment of surfactant protein D (2010), Immunobiology, 216, 72-79.
[Fujii 2010] Fujii, M.; Miyagi, Y.; Bessho, R.; Nitta, T.; Ochi, M.; Shimizu, K. Effect of a neutrophil elastase inhibitor on acute lung injury after cardiopulmonary bypass (2010), Interact. Cardiovasc. Thorac. Surg., 10, 859-862.
[Abe 2009] Abe, T.; Usui, A.; Oshima, H.; Akita, T.; Ueda, Y. A pilot randomized study of the neutrophil elastase inhibitor, Sivelestat, in patients undergoing cardiac surgery (2009), Interact. Cardiovasc. Thorac. Surg., 9, 236-240.
[Ho 2009] Ho, S.C.; Lee, K.Y.; Chan, Y.F.; Kuo, L.W.; Ito, K.; Adcock, I.M.; Chen, B.C.; Sheu, J.R.; Lin, C.H.; Kuo, H.P. Neutrophil elastase represses IL-8/CXCL8 synthesis in human airway smooth muscle cells through induction of NF-kappa B repressing factor (2009), J. Immunol., 183, 411-420.
[Weldon 2009] Weldon, S.; McNally, P.; McElvaney, N.G.; Elborn, J.S.; McAuley, D.F.; Wartelle, J.; Belaaouaj, A.; Levine, R.L.; Taggart, C.C. Decreased levels of secretory leucoprotease inhibitor in the Pseudomonas-infected cystic fibrosis lung are due to neutrophil elastase degradation (2009), J. Immunol., 183, 8148-8156.
[Piper 2010] Piper, M.G.; Massullo, P.R.; Loveland, M.; Druhan, L.J.; Kindwall-Keller, T.L.; Ai, J.; Copelan, A.; Avalos, B.R. Neutrophil elastase downmodulates native G-CSFR expression and granulocyte-macrophage colony formation (2010), J. Inflamm., 7, 5.
[Kim 2009] Kim, Y.H.; Ryoo, I.J.; Choo, S.J.; Xu, G.H.; Lee, S.; Seok, S.J.; Bae, K.; Yoo, I.D. Clitocybin D, a novel human neutrophil elastase inhibitor from the culture broth of Clitocybe aurantiaca (2009), J. Microbiol. Biotechnol., 19, 1139-1141.
[Hayashi 2010] Hayashi, M.; Oya, A.; Miyake, H.; Nakai, A.; Takeshita, T. Effect of urinary trypsin inhibitor on preterm labor with high granulocyte elastase concentration in cervical secretions (2010), J. Nippon Med. Sch., 77, 80-85.
[Braun 2010] Braun, B.C.; Meyer, H.A.; Reetz, A.; Fuhrmann, U.; Koehrle, J. Effect of mutations of the human serpin protein corticosteroid-binding globulin on cortisol-binding, thermal and protease sensitivity (2010), J. Steroid Biochem. Mol. Biol., 120, 30-37.
[Salipante 2009] Salipante, S.J.; Rojas, M.E.; Korkmaz, B.; Duan, Z.; Wechsler, J.; Benson, K.F.; Person, R.E.; Grimes, H.L.; Horwitz, M.S. Contributions to neutropenia from PFAAP5 (N4BP2L2), a novel protein mediating transcriptional repressor cooperation between Gfi1 and neutrophil elastase (2009), Mol. Cell. Biol., 29, 4394-4405.
[Jackson 2010] Jackson, P.L.; Xu, X.; Wilson, L.; Weathington, N.M.; Clancy, J.P.; Blalock, J.E.; Gaggar, A. Human neutrophil elastase-mediated cleavage sites of MMP-9 and TIMP-1: implications to cystic fibrosis proteolytic dysfunction (2010), Mol. Med., 16, 159-166.
[Zynek-Litwin 2010] Zynek-Litwin, M.; Kuzniar, J.; Marchewka, Z.; Kopec, W.; Kusztal,M.; Patrzalek, D.; Biecek, P.; Klinger, M. Plasma and urine leukocyte elastase-alpha1 protease inhibitor complex as a marker of early and long-term kidney graft function (2010), Nephrol. Dial. Transplant., 25, 2346-2351.
[Topic 2011] Topic, A.; Ljujic, M.; Nikolic, A.; Petrovic-Stanojevic, N.; Dopudja-Pantic, V.; Mitic-Milikic, M.; Radojkovic, D. Alpha-1-antitrypsin phenotypes and neutrophil elastase gene promoter polymorphisms in lung cancer (2011), Pathol. Oncol. Res., 17, 75-80.
[Sienczyk 2011] Sienczyk, M.; Winiarski, L.; Kasperkiewicz, P.; Psurski, M.; Wietrzyk, J.; Oleksyszyn, J. Simple phosphonic inhibitors of human neutrophil elastase (2011), Bioorg. Med. Chem. Lett., 21, 1310-1314.
[Dou 2010] Dou, D.; He, G.; Kuang, R.; Fu, Q.; Venkataraman, R.; Groutas, W.C. Effects of structure on inhibitory activity in a series of mechanism-based inhibitors of human neutrophil elastase (2010), Bioorg. Med. Chem., 18, 6646-6650.
[Crocetti 2011] Crocetti, L.; Giovannoni, M.P.; Schepetkin, I.A.; Quinn, M.T.; Khlebnikov, A.I.; Cilibrizzi, A.; Piaz, V.D.; Graziano, A.; Vergelli, C. Design, synthesis and evaluation of N-benzoylindazole derivatives and analogues as inhibitors of human neutrophil elastase (2011), Bioorg. Med. Chem., 19, 4460-4472.
[Ramachandran 2011] Ramachandran, R.; Mihara, K.; Chung, H.; Renaux, B.; Lau, C.S.; Muruve, D.A.; DeFea, K.A.; Bouvier, M.; Hollenberg, M.D. Neutrophil elastase acts as a biased agonist for proteinase-activated receptor-2 (PAR2) (2011), J. Biol. Chem., 286, 24638-24648.
[Papayannopoulos 2010] Papayannopoulos, V.; Metzler, K.D.; Hakkim, A.; Zychlinsky, A. Neutrophil elastase and myeloperoxidase regulate the formation of neutrophil extracellular traps (2010), J. Cell Biol., 191, 677-691.
[Estacio 2011] Estacio, S.G.; Moreira, R.; Guedes, R.C. Characterizing the dynamics and ligand-specific interactions in the human leukocyte elastase through molecular dynamics simulations (2011), J. Chem. Inf. Model., 51, 1690-1702.
[Hansen 2011] Hansen, G.; Gielen-Haertwig, H.; Reinemer, P.; Schomburg, D.; Harrenga, A.; Niefind, K. Unexpected active-site flexibility in the structure of human neutrophil elastase in complex with a new dihydropyrimidone inhibitor (2011), J. Mol. Biol., 409, 681-691.
[Nogami 2011] Nogami, K.; Ogiwara, K.; Matsumoto, T.; Nishiya, K.; Takeyama, M.; Shima, M. Mechanisms of human neutrophil elastase-catalysed inactivation of factor VIII(a) (2011), Thromb. Haemost., 105, 968-980.
[Madoiwa 2011] Madoiwa, S.; Tanaka, H.; Nagahama, Y.; Dokai, M.; Kashiwakura, Y.; Ishiwata, A.; Sakata, A.; Yasumoto, A.; Ohmori, T.; Mimuro, J.; Sakata, Y. Degradation of cross-linked fibrin by leukocyte elastase as alternative pathway for plasmin-mediated fibrinolysis in sepsis-induced disseminated intravascular coagulation (2011), Thromb. Res., 127, 349-355.
[Dokai 2011] Dokai, M.; Madoiwa, S.; Yasumoto, A.; Kashiwakura, Y.; Ishiwata, A.; Sakata, A.; Makino, N.; Ohmori, T.; Mimuro, J.; Sakata, Y. Local regulation of neutrophil elastase activity by endogenous alpha1-antitrypsin in lipopolysaccharide-primed hematological cells (2011), Thromb. Res., 128, 283-292.
[Ungurs 2014] Ungurs, M.J.; Sinden, N.J.; Stockley, R.A. Progranulin is a substrate for neutrophil-elastase and proteinase-3 in the airway and its concentration correlates with mediators of airway inflammation in COPD (2014), Am. J. Physiol. Lung Cell Mol. Physiol., 306, L80-L87.
[Popow-Stellmaszyk 2013] Popow-Stellmaszyk, J.; Wysocka, M.; Lesner, A.; Korkmaz, B.; Rolka, K. A new proteinase 3 substrate with improved selectivity over human neutrophil elastase (2013), Anal. Biochem., 442, 75-82.
[Lee 2013] Lee, H.H.; Sung, M.H. The neutrophil elastase mutant affects viability and differentiation of the human monocytic THP-1 cell (2013), Cell Biochem. Funct., 31, 305-311.
[Schmelzer 2012] Schmelzer, C.E.; Jung, M.C.; Wohlrab, J.; Neubert, R.H.; Heinz, A. Does human leukocyte elastase degrade intact skin elastin? (2012), FEBS J., 279, 4191-4200.
[Lee 2012] Lee, I.; Bae, K.; Kuk Yoo, J.; Ryoo, I.; Kim, B.; Seog Ahn, J.; Yoo, I. Inhibition of human neutrophil elastase by ergosterol derivatives from the mycelium of Phellinus linteus (2012), J. Antibiot., 65, 437-440.
[Gregory 2015] Gregory, A.D.; Kliment, C.R.; Metz, H.E.; Kim, K.H.; Kargl, J.; Agostini, B.A.; Crum, L.T.; Oczypok, E.A.; Oury, T.A.; Houghton, A.M. Neutrophil elastase promotes myofibroblast differentiation in lung fibrosis (2015), J. Leukoc. Biol., 98, 143-152.
[Pivetta 2014] Pivetta, E.; Danussi, C.; Wassermann, B.; Modica, T.M.; Del Bel Belluz, L.; Canzonieri, V.; Colombatti, A.; Spessotto, P. Neutrophil elastase-dependent cleavage compromises the tumor suppressor role of EMILIN1 (2014), Matrix Biol., 34, 22-32.
[Huang 2015] Huang, G.; Feng, L.; Liu, B.; He, Y.; Li, Y.; Chen, Y. Synthesis and biological evaluation of nigranoic acid esters as novel human neutrophil elastase inhibitors (2015), Nat. Prod. Res., 29, 1650-1656.
[Avlonitis 2013] Avlonitis, N.; Debunne, M.; Aslam, T.; McDonald, N.; Haslett, C.; Dhaliwal, K.; Bradley, M. Highly specific, multi-branched fluorescent reporters for analysis of human neutrophil elastase (2013), Org. Biomol. Chem., 11, 4414-4418.
[Feng 2013] Feng, L.; Liu, X.; Zhu, W.; Guo, F.; Wu, Y.; Wang, R.; Chen, K.; Huang, C.; Li, Y. Inhibition of human neutrophil elastase by pentacyclic triterpenes (2013), PLoS ONE, 8, e82794.
[Novovic 2013] Novovic, S.; Andersen, A.M.; Nord, M.; Astrand, M.; Ottosson, T.; Jorgensen, L.N.; Hansen, M.B. Activity of neutrophil elastase reflects the progression of acute pancreatitis (2013), Scand. J. Clin. Lab. Invest., 73, 485-493.
[Hochscherf 2018] Hochscherf, J.; Pietsch, M.; Tieu, W.; Kuan, K.; Abell, A.D.; Guetschow, M.; Niefind, K. Crystal structure of highly glycosylated human leukocyte elastase in complex with an S2 site binding inhibitor (2018), Acta Crystallogr. Sect. F, 74, 480-489 .
[Liu 2019] Liu, S.Y.; Xiong, H.; Li, R.R.; Yang, W.C.; Yang, G.F. Activity-based near-infrared fluorogenic probe for enabling in vitro and in vivo profiling of neutrophil elastase (2019), Anal. Chem., 91, 3877-3884 .
[Fu 2018] Fu, Z.; Thorpe, M.; Akula, S.; Chahal, G.; Hellman, L.T. Extended cleavage specificity of human neutrophil elastase, human proteinase 3, and their distant ortholog clawed frog PR3 - three elastases with similar primary but different extended specificities and stability (2018), Front. Immunol., 9, 2387 .
[Tan 2016] Tan, X.F.; Kim, D.W.; Song, Y.H.; Kim, J.Y.; Yuk, H.J.; Wang, Y.; Curtis-Long, M.J.; Park, K.H. Human neutrophil elastase inhibitory potential of flavonoids from Campylotropis hirtella and their kinetics (2016), J. Enzyme Inhib. Med. Chem., 31, 16-22 .
[Yang 2016] Yang, R.; Zhong, L.; Yang, X.Q.; Jiang, K.L.; Li, L.; Song, H.; Liu, B.Z. Neutrophil elastase enhances the proliferation and decreases apoptosis of leukemia cells via activation of PI3K/Akt signaling (2016), Mol. Med. Rep., 13, 4175-4182 .
[Wiesmeier 2016] Wiesmeier, M.; Gautam, S.; Kirschnek, S.; Haecker, G. Characterisation of neutropenia-associated neutrophil elastase mutations in a murine differentiation model in vitro and in vivo (2016), PLoS ONE, 11, e0168055 .
[Macleod 2016] Macleod, T.; Doble, R.; McGonagle, D.; Wasson, C.W.; Alase, A.; Stacey, M.; Wittmann, M. Neutrophil elastase-mediated proteolysis activates the anti-inflammatory cytokine IL-36 receptor antagonist (2016), Sci. Rep., 6, 24880 .
[Jakimiuk 2021] Jakimiuk, K.; Gesek, J.; Atanasov, A.G.; Tomczyk, M. Flavonoids as inhibitors of human neutrophil elastase (2021), J. Enzyme Inhib. Med. Chem., 36, 1016-1028.